Pathway figure: The CDP-DAG pathway of phospholipid synthesis in S
Paper: Unravelling the Molecular Responses of the Yeast Schwanniomyces etchellsii to Hyperosmotic Stress in Seawater Medium Using Omic Approaches. Cecilia Andreu, et al. Int J Mol Sci. 2026 Jan;27(1). PMC12785990, F9
Possible Homo sapiens genes, matched automatically to the figure's text: CDS1, PGP, PC

Caption: Schematic of the CDP-DAG pathway of phospholipid synthesis in S. cerevisiae. Adapted from [45]. Abbreviations: CDP-DAG, CDP-diacylglycerol; CL, cardiolipin; Gro, glycerol; DHAP, dihydroxyacetone phosphate; Glc, glucose; Ins, inositol; PA, phosphatidate; PC, phosphatidylcholine; PE, phosphatidylethanolamine; PG, phosphatidylglycerol; PGP, phosphatidylglycerophosphate; PDE, phosphatidyldimethylethanolamine; PI, phosphatidylinositol; PME, phosphatidylmonomethylethanolamine; PS, phosphatidylserine; TAG, triacylglycerol. Cds1 is the phosphatidate cytidylyltransferase (CDP-diacylglycerol synthetase). The proteins in green color are overexpressed in seawater under some of the conditions described in this work. Lipids shaded in green and blue correspond to those with higher levels in seawater and freshwater, respectively
